Relations of Homo sapiens SLC26A8 in Comparative Toxicogenomics Database, through Pathway Commons
This database curates links between chemicals and genes. Its gene-to-gene pairs are inferred by rule, often only because both genes are linked to the same chemical, so the cited papers may not show a direct effect.

SLC26A8 is affected by 17beta-estradiol [PMID 22217510]; CGP 52608 [PMID 28238834]; benzo[a]pyrene [PMID 27901495]; bisphenol A [PMID 31601247]; cadmium atom [PMID 35301059]; norethisterone acetate [PMID 22217510].
SLC26A8 is in a complex with RORA.